Pathway: NAD(+) biosynthesis
Organism: Meyerozyma guilliermondii (strain ATCC 6260 / CBS 566 / DSM 6381 / JCM 1539 / NBRC 10279 / NRRL Y-324) (Yeast) (Candida guilliermondii)

Class: Cofactor biosynthesis

Sub-pathway: quinolinate from L-kynurenine
Step 2 of 3: Kynureninase, gene BNA5, UniProt A5DM91, EC 3.7.1.3
  L-kynurenine + H2O = anthranilate + L-alanine + H(+) [RHEA:16813]
  3-hydroxy-L-kynurenine + H2O = 3-hydroxyanthranilate + L-alanine + H(+) [RHEA:25143]
  Cofactors: pyridoxal 5'-phosphate
  Location: Cytoplasm
  Evidence for the pathway: by sequence model
Step 3 of 3: 3-hydroxyanthranilate 3,4-dioxygenase, gene BNA1, UniProt A5DLW3, EC 1.13.11.6
  3-hydroxyanthranilate + O2 = (2Z,4Z)-2-amino-3-carboxymuconate 6-semialdehyde [RHEA:17953]
  Cofactors: Fe(2+)
  Location: Cytoplasm
  Function: Catalyzes the oxidative ring opening of 3-hydroxyanthranilate to 2-amino-3-carboxymuconate semialdehyde, which spontaneously cyclizes to quinolinate.
  Evidence for the pathway: by sequence model
